Organism: Homo sapiens

Complexes listed under this subunit:
[this subunit] x2 [PDB; PDB:3n3z, PDB:2hd1, PDB:6a3n, PDB:3k3e, PDB:7f0i, PDB:4y8c, PDB:3dyn, PDB:2yy2]

Subunit: PDE9A